# SIGLEC11
Organism: Homo sapiens
Protein name: Sialic acid-binding Ig-like lectin 11

Ligands in cell-cell communication lists:
- LGALS3BP (Galectin-3-binding protein): listed by ConnectomeDB2025; PMID 25320078
- NCAM1 (Neural cell adhesion molecule 1): listed by ConnectomeDB2025; PMID 20203208